Regulon: CueR regulon
Organism: Salmonella typhimurium LT2
Source: RegPrecise 3
Regulator type: Transcription factor
Regulation mode: activator (repressor)
Size: 3 genes in 3 operons
Method: comparative genomics reconstruction; positions are relative to the first gene's start codon
Biological process: Copper resistance
Effector: Copper ion, (Cu+)
Regulator family: MerR
Regulator locus tag: STM0499
Regulog: CueR - Enterobacteriales

Regulated operons:
- copA. Site: ACCTTAACCTTGCTGGAAGGT at -97 (score 6). Genes: copA (STM0498): Copper-translocating P-type ATPase (EC 3.6.3.4).
- cueR. Site: ACCTTCCAGCAAGGTTAAGGT at -33 (score 5.4). Genes: cueR (STM0499): Copper-responsive transcriptional regulator, MerR family.
- cueO. Site: ACCTTCCCGTTAGGGCAGGGT at -62 (score 6.5). Genes: cueO (STM0168): Multicopper oxidase.
